Relations between molecules in a Homo sapiens pathway from INOH.
Pathway Commons derived these pairs by rule from the database's reactions. Any PMIDs belong to those reactions, and may not test the pair. Where INOH names a whole class, such as kinases, every member is listed, tested or not.

- Found in complexes with one another: ADORA1, GNAS, GNB3, GNGT2 [PMID 14734786, 25733868].
- Found in complexes with one another: ADORA2A, GNAS, GNB5, GNGT2 [PMID 14734786, 25733868].
- Found in complexes with one another: ADORA2B, GNAS, GNB3, GNGT2 [PMID 14734786].
- Found in complexes with one another: AGTR1, GNAS, GNB3, GNGT2 [PMID 14734786].
- Found in complexes with one another: AGTR2, GNAS, GNB3, GNGT2 [PMID 14734786].
- Found in complexes with one another: CXCR1, GNAS, GNB3, GNGT2 [PMID 14734786].
- Found in complexes with one another: CXCR2, GNAS, GNB3, GNGT2 [PMID 14734786].
- Found in complexes with one another: DRD1, GNAS, GNB3, GNGT2 [PMID 14734786].
- Found in complexes with one another: DRD2, GNAS, GNB3, GNGT2 [PMID 14734786].
- Found in complexes with one another: DRD3, GNAS, GNB3, GNGT2 [PMID 14734786].
- Found in complexes with one another: DRD4, GNAS, GNB3, GNGT2 [PMID 14734786].
- Found in complexes with one another: DRD5, GNAS, GNB3, GNGT2 [PMID 14734786].
- Found in complexes with one another: FZD1, GNAS, GNB3, GNGT2 [PMID 14734786].
- Found in complexes with one another: FZD10, GNAS, GNB3, GNGT2 [PMID 14734786].
- Found in complexes with one another: FZD2, GNAS, GNB3, GNGT2 [PMID 14734786].
- Found in complexes with one another: FZD3, GNAS, GNB3, GNGT2 [PMID 14734786].
- Found in complexes with one another: FZD4, GNAS, GNB3, GNGT2 [PMID 14734786].
- Found in complexes with one another: FZD5, GNAS, GNB3, GNGT2 [PMID 14734786].
- Found in complexes with one another: FZD6, GNAS, GNB3, GNGT2 [PMID 14734786].
- Found in complexes with one another: FZD7, GNAS, GNB3, GNGT2 [PMID 14734786].
- Found in complexes with one another: FZD8, GNAS, GNB3, GNGT2 [PMID 14734786].
- Found in complexes with one another: FZD9, GNAS, GNB3, GNGT2 [PMID 14734786].
- Found in complexes with one another: GNAS, GNB3, GNGT2, GRM1 [PMID 11672421, 14734786].
- Found in complexes with one another: GNAS, GNB3, GNGT2, GRM2 [PMID 14734786].
- Found in complexes with one another: GNAS, GNB3, GNGT2, GRM3 [PMID 14734786].
- Found in complexes with one another: GNAS, GNB3, GNGT2, GRM4 [PMID 14734786].
- Found in complexes with one another: GNAS, GNB3, GNGT2, GRM5 [PMID 11672421, 14734786].
- Found in complexes with one another: GNAS, GNB3, GNGT2, GRM6 [PMID 14734786].
- Found in complexes with one another: GNAS, GNB3, GNGT2, GRM7 [PMID 14734786].
- Found in complexes with one another: GNAS, GNB3, GNGT2, GRM8 [PMID 14734786].
- Found in complexes with one another: GNAS, GNB3, GNGT2, SMO [PMID 14734786].
- Found in complexes with one another: ADORA2A, GNB3 [PMID 14734786].
- Found in complexes with one another: ADORA1, GNB5 [PMID 14734786].
- Found in complexes with one another: ADORA2B, GNB5 [PMID 14734786].
- Found in complexes with one another: AGTR1, GNB5 [PMID 14734786].
- Found in complexes with one another: AGTR2, GNB5 [PMID 14734786].
- Found in complexes with one another: CXCR1, GNB5 [PMID 14734786].
- Found in complexes with one another: CXCR2, GNB5 [PMID 14734786].
- Found in complexes with one another: DRD1, GNB5 [PMID 14734786].
- Found in complexes with one another: DRD2, GNB5 [PMID 14734786].
- Found in complexes with one another: DRD3, GNB5 [PMID 14734786].
- Found in complexes with one another: DRD4, GNB5 [PMID 14734786].
- Found in complexes with one another: DRD5, GNB5 [PMID 14734786].
- Found in complexes with one another: FZD1, GNB5 [PMID 14734786].
- Found in complexes with one another: FZD10, GNB5 [PMID 14734786].
- Found in complexes with one another: FZD2, GNB5 [PMID 14734786].
- Found in complexes with one another: FZD3, GNB5 [PMID 14734786].
- Found in complexes with one another: FZD4, GNB5 [PMID 14734786].
- Found in complexes with one another: FZD5, GNB5 [PMID 14734786].
- Found in complexes with one another: FZD6, GNB5 [PMID 14734786].
- Found in complexes with one another: FZD7, GNB5 [PMID 14734786].
- Found in complexes with one another: FZD8, GNB5 [PMID 14734786].
- Found in complexes with one another: FZD9, GNB5 [PMID 14734786].
- Found in complexes with one another: GNB5, GRM1 [PMID 11672421, 14734786].
- Found in complexes with one another: GNB5, GRM2 [PMID 14734786].
- Found in complexes with one another: GNB5, GRM3 [PMID 14734786].
- Found in complexes with one another: GNB5, GRM4 [PMID 14734786].
- Found in complexes with one another: GNB5, GRM5 [PMID 11672421, 14734786].
- Found in complexes with one another: GNB5, GRM6 [PMID 14734786].
- Found in complexes with one another: GNB5, GRM7 [PMID 14734786].
- Found in complexes with one another: GNB5, GRM8 [PMID 14734786].
- Found in complexes with one another: GNB5, SMO [PMID 14734786].

Genes (35): ADORA1, ADORA2A, ADORA2B, AGTR1, AGTR2, CXCR1, CXCR2, DRD1, DRD2, DRD3, DRD4, DRD5, FZD1, FZD10, FZD2, FZD3, FZD4, FZD5, FZD6, FZD7, FZD8, FZD9, GNAS, GNB3, GNB5, GNGT2, GRM1, GRM2, GRM3, GRM4, GRM5, GRM6, GRM7, GRM8, SMO

Pathway: G alpha s GDP-GTP exchange signaling ( GPCR signaling (cholera toxin) )